MNXR187645: reaction in the MetaNetX namespace

Reaction: 4-acetamidophenol (MNXM1944) + Flavin (MNXM729101) + acetaldehyde (MNXM75) + H2O (WATER) = N-(4-ethoxyphenyl)acetamide (MNXM20410) + Reduced flavin (MNXM728242) + O2 (MNXM735438)
Not balanced or not checked.
Compounds:
- 4-acetamidophenol (MNXM1944; chebi:46195), C8H9NO2, charge 0, SMILES CC(=O)NC1=CC=C(O)C=C1
- Flavin (MNXM729101; seedM:cpd11630), C12H9N4O2*, charge 0, SMILES [*]N1C2=CC(C)=C(C)C=C2N=C2C(=O)NC(=O)N=C21
- acetaldehyde (MNXM75; chebi:15343), C2H4O, charge 0, SMILES CC=O
- H2O (WATER; mnx:WATER), H2O, charge 0, SMILES [H]O[H]
- N-(4-ethoxyphenyl)acetamide (MNXM20410; chebi:8050), C10H13NO2, charge 0, SMILES CCOC1=CC=C(NC(C)=O)C=C1
- Reduced flavin (MNXM728242; seedM:cpd21035), C12H11N4O2*, charge 0, SMILES [*]N1C2=CC(C)=C(C)C=C2NC2C(=O)NC(=O)N=C21
- O2 (MNXM735438; chebi:15379), O2, charge 0, SMILES O=O

The same reaction in each source database:
- ModelSEED rxn47801: O2 + Phenacetin + Reduced flavin = H2O + H+ + Acetaldehyde + Acetaminophen + Flavin
